OptFlux repository model iMA871: genome-scale metabolic model of an organism that the file does not name

The model has 1377 reactions, 1047 metabolites and 824 genes. Metabolites by compartment: cytoplasm 668, mitochondria 205, extracellular 174.

Subsystems (reactions, genes):
- Exchange reactions: 167, 0
- Carrier-mediated transport across the cytoplasmatic membrane: 120, 1
- Carnitine shuttle: 51, 2
- Formation of saturated cytosolic fatty acids (Even numbers): 49, 27
- Oxidation of fatty acids (even numbers): 43, 11
- Formation of saturated cytosolic fatty acids (Odd numbers): 41, 22
- Oxidation of fatty acids (odd chains): 37, 11
- Purine degradation: 28, 12
- Non-carrier-mediated transport across the mitochondrial membrane: 28, 0
- Carrier-mediated transport across the mitochondrial membrane: 28, 3
- Purine Biosynthesis (ATP, dATP, IMP, XMP, GTP, dGTP): 26, 18
- Pyrimidine biosynthesis (UTP, CTP, dCTP, dUTP and dTTP): 23, 16
- Transfer of ACP-Acyls to COA for transport and biosynthesis: 22, 1
- Removal of ACPs: 21, 0
- Transfer of Acyls to COA for transport and biosynthesis: 21, 2
- Salvage pathways for nucleotides: 21, 8
- Phenylalanine, tyrosine and tryptophan biosynthesis (aromatic amino acids): 19, 19
- Energy metabolism: 18, 58
- Embden-Meyerhoff-Parnas Pathway: 17, 21
- Tricarboxylic Acid Cycle: 17, 26
- Mannose/Mannitol, Fructose and Sorbose/Sorbitol metabolism: 14, 24
- Phenylalanine/phenylacetate degradation: 14, 4
- Biosynthesis of precursors: 13, 9
- Methionine metabolism: 12, 17
- Pyrimidine degradation: 12, 5
- Folate biosynthesis: 12, 11
- Biosynthesis of Zymosterol and Ergosterol: 11, 13
- Biosynthesis of Lanosterol: 11, 17
- Lysine biosynthesis: 10, 10
- Non-carrier-mediated transport across the cytoplasmastic membrane: 10, 0
- Phosphatidylcholine: 10, 12
- Gluconic acid/Gluconate metabolism: 10, 17
- Histidine biosynthesis: 10, 11
- Glycerol metabolism: 10, 8
- Catechol and protocatechuate pathways: 10, 12
- Formation of unsaturated cytosolic fatty acids: 9, 4
- Serine, glycine and threonine biosynthesis: 9, 16
- Coenzyme A and pantothenate biosynthesis: 9, 5
- Acetate/Acetaldehyde/Ethanol metabolism: 9, 30
- Valine and leucine biosynthesis: 8, 18
- Sulfur metabolism: 8, 6
- Glutamate and glutamine metabolism: 8, 10
- Folate one-carbon pool: 8, 5
- Nicotinate and Nicotinamide biosynthesis: 8, 7
- NADP and NAD degradation: 8, 2
- Pentose-Phosphate Shunt: 8, 9
- Pyrimidine conversions: 8, 8
- Phosphatidylethanolamine: 7, 10
- D-Erythrose/Erythritol metabolism: 7, 1
- Galactose/Galactitol metabolism: 7, 12
- Nitrogen metabolism: 7, 13
- Homoserine biosynthesis: 7, 8
- Alanine, aspartate and asparagine biosynthesis: 7, 11
- Methylglyoxal bypass: 7, 7
- Methylcitrate pathway: 7, 9
- Proline biosynthesis: 6, 9
- Phosphatidylserine: 6, 5
- Cardiolipin: 6, 5
- Metabolism of Ergosterol esters: 6, 3
- Arginine metabolism: 6, 21
- Biosynthesis of ceramide-P-inositol and trigalactosyldimannosylinositolphosphorylceramide (GPSL G): 6, 4
- C-compounds conversions: 6, 2
- Isoleucine biosynthesis: 5, 14
- Ribose: 5, 6
- Ornithine cycle: 5, 5
- Glycerolipid biosynthesis: 5, 4
- Biotin biosynthesis: 5, 6
- Chitin hydrolysis: 5, 22
- Pyruvate metabolism: 5, 12
- Chitin biosynthesis: 5, 11
- Gentisate pathway: 5, 3
- Mandelate degradation: 5, 2
- Tryptophan degradation: 5, 6
- Glutathione biosynthesis: 4, 5
- D-arabinose metabolism: 4, 4
- Galactonic acid/Galactonate metabolism: 4, 2
- Urea cycle: 4, 4
- Glucan Biosynthesis: 4, 8
- Ferulic acid degradation: 4, 5
- Dimethylterephthalate degradation: 4, 0
- D-Xylose/D,L-Xylulose/Xylitol metabolism: 3, 6
- L-Arabinose/Arabitol metabolism: 3, 4
- Threonine and serine degradation: 3, 2
- Galacturonate degradation: 3, 0
- Rhamnose metabolism: 3, 0
- Biosynthesis of Galactocerebroside: 3, 1
- Oxalic acid: 3, 3
- TCA intermediates metabolism: 3, 3
- Formic acid: 3, 3
- 4-aminobutyrate (GABA) shunt: 3, 7
- Indole degradations: 3, 0
- Stachyose / Raffinose / Sucrose degradation: 3, 7
- Cyanoamino acid metabolism: 2, 8
- Xylulose: 2, 2
- Tartrate metabolism: 2, 1
- Phospholipid degradation: 2, 3
- Ribulose: 2, 1
- Histidine degradation: 2, 0
- Fatty acids conversions: 2, 1
- Cysteine biosynthesis: 2, 6
- Cysteine degradation: 2, 2
- Glycerolipid degradation: 2, 13
- Mono- and di-galactosyldiglyceride biosynthesis: 2, 0
- Biosynthesis of Cerebrin 6: 2, 1
- Biosynthesis of Cerebrin 5: 2, 1
- Biosynthesis of Cerebrin 4: 2, 1
- Biosynthesis of Cerebrin 3: 2, 1
- Biosynthesis of Glucocerebroside 3: 2, 2
- Galactosaminogalactan: 2, 0
- Oxygen metabolism: 2, 3
- Oxidation of malate to pyruvate: 2, 2
- Glyoxylate Shunt: 2, 2
- Pentylamine: 2, 6
- Butylamine: 2, 6
- Malate-Aspartate shuttle: 2, 0
- Resorcinol degradation: 2, 1
- Benzonitrile degradation: 2, 16
- Vanillate degradation: 2, 2
- Trehalose hydrolysis: 2, 2
- Maltose: 2, 5
- Lactose: 2, 5
- Purine conversions: 1, 2
- Beta-alanine biosynthesis: 1, 0
- Proline degradation: 1, 3
- Biosynthesis of Cerebrin 2: 1, 1
- Alphaamylase production: 1, 0
- Glucoamylase production: 1, 0
- Ochratoxin A biosynthesis: 1, 1
- Biomass reactions - RNA formation: 1, 21
- Biomass reactions - Protein formation: 1, 0
- Maintenance requirements (non-growth associated): 1, 0
- Biomass reactions - Biomass formation: 1, 0
- Biomass reactions - Small molecules pool: 1, 0
- Biomass reactions - Lipids: 1, 0
- Biomass reactions - Cell wall composition: 1, 0
- Biomass reactions - DNA formation: 1, 10
- Monoglucosyloxyoctadecenoic acid: 1, 0
- Biosynthesis of Cerebrin 7: 1, 0
- Biosynthesis of Glucocerebroside 2: 1, 1
- Galactoglucomannan: 1, 0
- Biosynthesis of Glucocerebroside 4: 1, 1
- Glycerate metabolism: 1, 1
- L-lactate: 1, 1
- Asparagine degradation: 1, 2
- Aspartate degradation: 1, 1
- 3-Cyanopyridine degradation: 1, 8
- Methanol: 1, 19
- Hydroxyquinol pathway: 1, 2
- Benzoylamine degradation: 1, 6
- Tyrosine degradation: 1, 2
- Salicylic acid degradation: 1, 17
- 3-Hydroxykynurenine degradation: 1, 2
- Tannic acid degradation: 1, 14
- 3-hydroxybenzoate degradation: 1, 8
- Coumarate degradation: 1, 0
- Melibiose: 1, 6
- Trehalose biosynthesis: 1, 2